Reactions with no subsystem in Homo sapiens (part 1 of 7)
Subsystem of Swainston2016 - Reconstruction of human metabolic network (Recon 2.2) (BioModels MODEL1603150001), a genome-scale metabolic model of Homo sapiens. It holds 849 reactions and 174 genes.

reaction | equation | compartment | EC | gene rule | PMID
r0196: Succinyl-CoA:glycine C-succinyl-transferase(decarboxylating) EC:2.3.1.37 | glycine + succinyl-CoA(5-) + H+ ⇌ coenzyme A(4-) + 2-amino-3-oxoadipic acid | mitochondrion | 2.3.1.37 | ALAS1 or ALAS2 | 7592562
r0517: Succinyl-CoA:glycine C-succinyl-transferase(decarboxylating) EC:2.3.1.37 | 2-amino-3-oxoadipic acid ⇌ CO2 + 5-aminolevulinic acid | mitochondrion | 2.3.1.37 | ALAS1 or ALAS2 | 7592562
r0221: Propinol adenylate:CoA ligase (AMP-forming) Propanoate metabolism EC:6.2.1.17 | coenzyme A(4-) + Propinol adenylate ⇌ 2 H+ + propionyl-CoA(4-) + AMP(2-) | mitochondrion | 6.2.1.17 | ACSS2 or ACSS1 or ACSS3 | 10843999, 1924964, 2009071, 2884217, 7341659
r0683: Propanoyl-CoA:(acceptor) 2,3-oxidoreductase beta-Alanine metabolism EC:1.3.3.6 EC:1.3.99.3 | propionyl-CoA(4-) + coenzyme Q10 → ubiquinol-10 + acryloyl-CoA(4-) | mitochondrion | 1.3.99.3 | - | 10502673, 3597357, 4062874
r0555: acetyl-CoA:enzyme N6-(dihydrolipoyl)lysine S-acetyltransferase Glycolysis / Gluconeogenesis / Alanine and aspartate metabolism / Pyruvate metabolism EC:2.3.1.12 | coenzyme A(4-) + S(6)-acetyldihydrolipoamide → acetyl-CoA(4-) + dihydrolipoamide | mitochondrion | 2.3.1.12 | DLAT | 12108679, 14741190
r0556: succinyl-CoA:enzyme N6-(dihydrolipoyl)lysine S-succinyltransferase Citrate cycle (TCA cycle) EC:2.3.1.61 | succinyl-CoA(5-) + dihydrolipoamide ⇌ coenzyme A(4-) + S(8)-succinyldihydrolipoamide | mitochondrion | 2.3.1.61 | DLST | 8076640, 9620315
r0620: 2-oxoglutarate dehydrogenase E1 component Citrate cycle (TCA cycle) EC:1.2.4.2 | lipoamide + 3-carboxy-1-hydroxypropylthiamine diphosphate ⇌ thiamine(1+) diphosphate(1-) + S(8)-succinyldihydrolipoamide | mitochondrion | 1.2.4.2 | OGDH | 10676873
r0163: 2-oxoglutarate dehydrogenase E1 component Citrate cycle (TCA cycle) EC:1.2.4.2 | H+ + 2-oxoglutarate(2-) + thiamine(1+) diphosphate(1-) → CO2 + 3-carboxy-1-hydroxypropylthiamine diphosphate | mitochondrion | 1.2.4.2 | OGDH | 10676873, 3207422
r0557: Glutaryl-CoA:dihydrolipoamide S-succinyltransferase Lysine degradation EC:2.3.1.61 | coenzyme A(4-) + S(8)-glutaryldihydrolipoamide → glutaryl-CoA(5-) + dihydrolipoamide | mitochondrion | 2.3.1.61 | DLST | 9620315
r0604: (S)-2-methylbutanoyl-CoA:enzyme N6-(dihydrolipoyl)lysine S-(2-methylbutanoyl)transferase Valine, leucine and isoleucine degradation EC:2.3.1.168 | coenzyme A(4-) + S(8)-(2-methylbutanoyl)dihydrolipoamide → 2-methylbutanoyl-CoA(4-) + dihydrolipoamide | mitochondrion | 2.3.1.168 | DBT | 1943690
r0656: 3-methylbutanoyl-CoA:enzyme N6-(dihydrolipoyl)lysine S-(3-methylbutanoyl)transferase Valine, leucine and isoleucine degradation EC:2.3.1.168 | coenzyme A(4-) + S(8)-(3-methylbutanoyl)dihydrolipoamide → isovaleryl-CoA(4-) + dihydrolipoamide | mitochondrion | 2.3.1.168 | DBT | 1943690
3HPVSTETCOAhcm: beta oxidation of 3''-S-hydroxy-pravastatin-CoA to tatranor-CoA derivative in hepatocytes, mitochondria | 3'-S-hydroxy-pravastatin-CoA + 2 coenzyme A(4-) + 2 FAD + 2 H2O + 2 NAD(1-) → 3'-S-hydroxy-pravastatin-tetranor-CoA + 2 acetyl-CoA(4-) + 2 FADH2(2-) + 2 H+ + 2 NADH(2-) + dioxygen | mitochondrion | 1.1.1.211, 1.3.99.-, 2.3.1.16, 4.2.1.17 | HADHA and HADHB and ACADVL | 1680649, 25345908
3HPVSTETCOAitm | 3'-S-hydroxy-pravastatin-tetranor-CoA [mitochondrion] ⇌ 3'-S-hydroxy-pravastatin-tetranor-CoA [cytoplasm] | several | - | - | 25345908
3HPVSTETCOAitx | 3'-S-hydroxy-pravastatin-tetranor-CoA [peroxisome] ⇌ 3'-S-hydroxy-pravastatin-tetranor-CoA [cytoplasm] | several | - | - | 25345908
3HPVSTEThc | H2O + 3'-S-hydroxy-pravastatin-tetranor-CoA → 3'-S-hydroxy-pravastatin-tetranor + coenzyme A(4-) + H+ | cytoplasm | - | - | 25345908
3HPVSTETteb: efflux of 3''-S-hydroxy-pravastatin-tetranor into bile | 3'-S-hydroxy-pravastatin-tetranor [cytoplasm] + ATP(4-) [cytoplasm] + H2O [cytoplasm] → 3'-S-hydroxy-pravastatin-tetranor [extracellular space] + ADP(3-) [cytoplasm] + H+ [cytoplasm] + phosphate [cytoplasm] | several | - | ABCB11 or ABCC2 or ABCG2 | 16714062, 17177112, 25345908
3HPVSTETtev: exit of 3''-S-hydroxy-pravastatin-tetranor into hepatic vein | 3'-S-hydroxy-pravastatin-tetranor [cytoplasm] ⇌ 3'-S-hydroxy-pravastatin-tetranor [extracellular space] | several | - | - | 11192473, 16714062, 1680649, 18563955, 25345908, 9804052
r0408: ATP:Sedoheptulose 7-phosphate 1-phosphotransferase EC:2.7.1.11 | ATP(4-) + sedoheptulose 7-phosphate(2-) ⇌ ADP(3-) + H+ + sedoheptulose 1,7-bisphosphate(4-) | cytoplasm | 2.7.1.11 | PFKL or PFKM or PFKP | 4084320, 4272358
r0407: Sedoheptulose 1,7-bisphosphate D-glyceraldehyde-3-phosphate-lyase Carbon fixation EC:4.1.2.13 | sedoheptulose 1,7-bisphosphate(4-) ⇌ glycerone phosphate(2-) + D-erythrose 4-phosphate(2-) | cytoplasm | 4.1.2.13 | ALDOA or ALDOB or ALDOC | 10214945, 2198022, 4052378, 4084320, 6952783
r0409: UTP:Sedoheptulose 7-phosphate 1-phosphotransferase EC:2.7.1.11 | UTP(4-) + sedoheptulose 7-phosphate(2-) ⇌ H+ + UDP(3-) + sedoheptulose 1,7-bisphosphate(4-) | cytoplasm | 2.7.1.11 | - | 11945275
AIRCr_PRASCS: phosphoribosylaminoimidazole carboxylase / phosphoribosylaminoimidazolesuccinocarboxamide synthase | CO2 + 5-amino-1-(5-phosphonato-D-ribosyl)imidazol-3-ium + ATP(4-) + L-aspartate(1-) ⇌ 2 H+ + ADP(3-) + phosphate + SAICAR(4-) | cytoplasm | - | PAICS | -
R_group_phosphotase_3: R group phosphotase 3 | ATP(4-) + coenzyme A(4-) + fatty acid anion + 4 H+ → AMP(2-) + diphosphate(3-) + fatty acyl-CoA | cytoplasm | - | - | -
r0220: Propinol adenylate:CoA ligase (AMP-forming) Propanoate metabolism EC:6.2.1.17 EC:6.2.1.1 | coenzyme A(4-) + Propinol adenylate ⇌ 2 H+ + AMP(2-) + propionyl-CoA(4-) | cytoplasm | 6.2.1.17 | ACSS2 or ACSS1 or ACSS3 | 10843999, 1924964, 2009071, 2884217, 7341659
r0668: CTP:N-acylneuraminate cytidylyltransferase Aminosugars metabolism EC:2.7.7.43 | CTP(4-) + N-glycoloylneuraminate ⇌ diphosphate(3-) + CMP-N-glycoloyl-beta-neuraminate(2-) | cytoplasm | 2.7.7.43 | CMAS | 1577759, 422125, 4288894, 4803836, 9689047
r0267: CMP-N-acetylneuraminate,ferrocytochrome-b5:oxygen oxidoreductase (N-acetyl-hydroxylating) Aminosugars metabolism EC:1.14.18.2 | dioxygen + H+ + NADH(2-) + CMP-N-acetyl-beta-neuraminate(2-) ⇌ H2O + NAD(1-) + CMP-N-glycoloyl-beta-neuraminate(2-) | cytoplasm | 1.14.18.2 | - | 11211935, 2249689, 8112313
r0268: cytidine monophospho-N-acetylneuraminic acid hydroxylase  EC:1.14.18.2 | dioxygen + H+ + NADPH(4-) + CMP-N-acetyl-beta-neuraminate(2-) ⇌ H2O + NADP(3-) + CMP-N-glycoloyl-beta-neuraminate(2-) | cytoplasm | 1.14.18.2 | - | 10052592, 1964451, 2249689
r0422: Isocitrate:NADP+ oxidoreductase (decarboxylating) Citrate cycle (TCA cycle) EC:1.1.1.42 | NADP(3-) + isocitrate(3-) ⇌ H+ + NADPH(4-) + oxalatosuccinate(3-) | cytoplasm | 1.1.1.42 | IDH1 | 10521434, 16489927, 9866202
r0082: Oxalosuccinate:NADP+ oxidoreductase (decarboxylating) Citrate cycle (TCA cycle) EC:1.1.1.42 | H+ + oxalatosuccinate(3-) → 2-oxoglutarate(2-) + CO2 | cytoplasm | 1.1.1.42 | IDH1 | 16489927, 9866202
FOLOAT1tc: folate transport by OAT1 | sodium(1+) [extracellular space] + folic acid [extracellular space] + 2-oxoglutarate(2-) [cytoplasm] ⇌ sodium(1+) [cytoplasm] + folic acid [cytoplasm] + 2-oxoglutarate(2-) [extracellular space] | several | - | SLC22A6 | 11826280, 12852262, 15039295, 24653705
TMDOATthc: uptake of torasemide into hepatocytes via OAT1 | 2-oxoglutarate(2-) [cytoplasm] + sodium(1+) [extracellular space] + Torasemide [extracellular space] ⇌ 2-oxoglutarate(2-) [extracellular space] + sodium(1+) [cytoplasm] + Torasemide [cytoplasm] | several | - | SLC22A6 | 10919840, 15039295, 15592327, 16934049, 25345908
ACSMCT1: acetate transport by SMCT1 | sodium(1+) [extracellular space] + acetate [extracellular space] ⇌ sodium(1+) [cytoplasm] + acetate [cytoplasm] | several | - | SLC5A8 | 14966140, 24653705
r0097: Acetate:CoA ligase (AMP-forming) Pyruvate metabolism EC:6.2.1.1 | ATP(4-) + H+ + acetate → diphosphate(3-) + 5'-acetylphosphoadenosine | cytoplasm | 6.2.1.1 | ACSS2 or ACSS1 | 10843999, 14086739, 238571, 2901103
r0068: Acetyl adenylate:CoA ligase (AMP-forming) Pyruvate metabolism EC:6.2.1.1 | coenzyme A(4-) + 5'-acetylphosphoadenosine → H+ + AMP(2-) + acetyl-CoA(4-) | cytoplasm | 6.2.1.1 | ACSS2 | 10843999, 14086739, 238571, 2901103
CYSACMPAChc: acetylation of cysteine-conjugate-acetaminophen in hepatocytes | acetyl-CoA(4-) + cysteine-conjugate-acetaminophen → coenzyme A(4-) + H+ + acetaminophen-mercapturate-conjugate/N-acetyl-cysteine-acetaminophen | cytoplasm | - | - | 11215692, 25345908
ARACHDFATPtc: arachidonate (n-C18:1) transport by FATP | ATP(4-) [cytoplasm] + coenzyme A(4-) [cytoplasm] + arachidonate [extracellular space] → AMP(2-) [cytoplasm] + diphosphate(3-) [cytoplasm] + arachidonoyl-CoA(4-) [cytoplasm] | several | - | SLC27A1 or SLC27A4 | 10873384, 12856180, 12937175, 15897321, 17164224, 20086080, 24653705
ARACHFATPtc: arachidate transport | ATP(4-) [cytoplasm] + coenzyme A(4-) [cytoplasm] + arachidate [extracellular space] → AMP(2-) [cytoplasm] + diphosphate(3-) [cytoplasm] + icosanoyl-CoA [cytoplasm] | several | - | SLC27A1 or SLC27A2 or SLC27A3 or SLC27A4 | 10873384, 12856180, 12937175, 15897321, 17164224, 20086080, 24653705
LGNCFATPtc: lignocerate transport by FATP | ATP(4-) [cytoplasm] + coenzyme A(4-) [cytoplasm] + lignocerate [extracellular space] → AMP(2-) [cytoplasm] + diphosphate(3-) [cytoplasm] + tetracosanoyl-CoA(4-) [cytoplasm] | several | - | SLC27A1 or SLC27A2 | 10873384, 12856180, 12937175, 15897321, 17164224, 20086080, 24653705
OCDCAFATPtc: stearate transport | ATP(4-) [cytoplasm] + coenzyme A(4-) [cytoplasm] + stearate [extracellular space] → AMP(2-) [cytoplasm] + diphosphate(3-) [cytoplasm] + stearoyl-CoA(4-) [cytoplasm] | several | - | SLC27A1 or SLC27A2 or SLC27A3 or SLC27A4 or SLC27A6 | 10873384, 12856180, 12937175, 15897321, 17164224, 20086080, 24653705
r0511: steroyl-CoA,hydrogen-donor:oxygen oxidoreductase Polyunsaturated fatty acid biosynthesis EC:1.14.19.1 | dioxygen + stearoyl-CoA(4-) + 2 Ferrocytochrome b5 ⇌ 2 H2O + oleoyl-CoA(4-) + 2 ferricytochrome b5 | cytoplasm | 1.14.19.1 | SCD or SCD5 | 15907797, 17530838, 18286258
r0510: steroyl-CoA,hydrogen-donor:oxygen oxidoreductase Polyunsaturated fatty acid biosynthesis EC:1.14.19.1 | dioxygen + palmitoyl-CoA(4-) + 2 Ferrocytochrome b5 ⇌ 2 H2O + 2 ferricytochrome b5 + palmitoleoyl-CoA(4-) | cytoplasm | 1.14.19.1 | SCD or SCD5 | 15907797, 17530838, 18286258
OCDCEAFATPtc: octadecenoate transport | ATP(4-) [cytoplasm] + coenzyme A(4-) [cytoplasm] + oleate [extracellular space] → AMP(2-) [cytoplasm] + diphosphate(3-) [cytoplasm] + oleoyl-CoA(4-) [cytoplasm] | several | - | SLC27A1 or SLC27A4 | 10873384, 12856180, 12937175, 15897321, 17164224, 20086080, 24653705
PMTFATPtc: palmitate transport by FATP | ATP(4-) [cytoplasm] + coenzyme A(4-) [cytoplasm] + palmitate [extracellular space] → AMP(2-) [cytoplasm] + diphosphate(3-) [cytoplasm] + palmitoyl-CoA(4-) [cytoplasm] | several | - | - | 10873384, 12856180, 12937175, 15897321, 17164224, 20086080, 24653705
TTDCAFATPtc: myristate transport | ATP(4-) [cytoplasm] + coenzyme A(4-) [cytoplasm] + myristate [extracellular space] → AMP(2-) [cytoplasm] + diphosphate(3-) [cytoplasm] + myristoyl-CoA(4-) [cytoplasm] | several | - | SLC27A2 or SLC27A3 or SLC27A4 | 11980911, 12856180, 20086080, 24653705
3HPVSCOAhc | 3'-S-hydroxy-pravastatin + ATP(4-) + coenzyme A(4-) → AMP(2-) + diphosphate(3-) + 3'-S-hydroxy-pravastatin-CoA | cytoplasm | - | - | 25345908
3HPVSCOAitm | 3'-S-hydroxy-pravastatin-CoA [mitochondrion] ⇌ 3'-S-hydroxy-pravastatin-CoA [cytoplasm] | several | - | - | 25345908
3HPVSCOAitx | 3'-S-hydroxy-pravastatin-CoA [cytoplasm] ⇌ 3'-S-hydroxy-pravastatin-CoA [peroxisome] | several | - | - | 25345908
3HPVSTETCOAhcx: beta oxidation of 3''-S-hydroxy-pravastatin-CoA to tetranor-CoA in hepatocytes, peroxisomes | 3'-S-hydroxy-pravastatin-CoA + 2 coenzyme A(4-) + 2 H2O + 2 NAD(1-) + dioxygen → 3'-S-hydroxy-pravastatin-tetranor-CoA + 2 acetyl-CoA(4-) + 2 hydrogen peroxide + 2 H+ + 2 NADH(2-) | peroxisome | 1.1.1.35, 1.3.3.6, 2.3.1.16, 4.2.1.17 | ACOX1 and EHHADH and HSD17B4 and ACAA1 | 1680649, 25345908
r1324: Virtual reaction/potential definition | NADH(2-) + H+ ⇌ NAD(1-) + 2 NADH-redox-potential | peroxisome | - | - | 17466261
DEOXFVShc: formation of deoxy-fluvastatin-dinor | coenzyme A(4-) + fluvastatin + 3 H2O + 3 NAD(1-) → acetyl-CoA(4-) + deoxy-fluvastatin-dinor + hydrogen peroxide + 3 H+ + 3 NADH(2-) + dioxygen | peroxisome | 1.1.1.35, 1.3.3.6, 2.3.1.16, 4.2.1.17 | ACOX1 and EHHADH and HSD17B4 and ACAA1 | 25345908, 8104114, 9804052
DEOXFVSitx | deoxy-fluvastatin-dinor [cytoplasm] ⇌ deoxy-fluvastatin-dinor [peroxisome] | several | - | - | 25345908
FAOXC10080x: Beta oxidation of long chain fatty acid | H2O + coenzyme A(4-) + dioxygen + NAD(1-) + decanoyl-CoA(4-) → octanoyl-CoA(4-) + H+ + hydrogen peroxide + NADH(2-) + acetyl-CoA(4-) | peroxisome | - | (SCP2 and ACOX1 and (EHHADH or HSD17B4)) or (ACOX1 and (EHHADH or HSD17B4) and ACAA1) | -
FAOXC101_4Zx: Beta oxidation of long chain fatty acid | H2O + coenzyme A(4-) + dioxygen + NADPH(4-) + NAD(1-) + cis-dec-4-enoyl-CoA → octanoyl-CoA(4-) + hydrogen peroxide + NADP(3-) + NADH(2-) + acetyl-CoA(4-) | peroxisome | - | (SCP2 and ACOX1 and DECR2 and (EHHADH or HSD17B4)) or (ACOX1 and DECR2 and (EHHADH or HSD17B4) and ACAA1) | -
r0424: Isocitrate:NADP+ oxidoreductase (decarboxylating) Citrate cycle (TCA cycle) EC:1.1.1.42 | NADP(3-) + isocitrate(3-) → H+ + NADPH(4-) + oxalatosuccinate(3-) | peroxisome | 1.1.1.42 | IDH1 | 10521434, 16489927, 9866202
r0084: Oxalosuccinate:NADP+ oxidoreductase (decarboxylating) Citrate cycle (TCA cycle) EC:1.1.1.42 | H+ + oxalatosuccinate(3-) → 2-oxoglutarate(2-) + CO2 | peroxisome | 1.1.1.42 | IDH1 | 16489927, 9866202
r1328: Virtual reaction/potential definition | NADPH(4-) + H+ ⇌ NADP(3-) + 2 NADPH-redox-potential | peroxisome | - | - | 17466261
FAOXC102_4Z_7Zx: Beta oxidation of fatty acid | H2O + coenzyme A(4-) + dioxygen + NADPH(4-) + NAD(1-) + C10:2 fatty acyl-coa, derived from C18:3 → hydrogen peroxide + NADP(3-) + NADH(2-) + acetyl-CoA(4-) + cis-3-octenoyl-CoA(4-) | peroxisome | - | (SCP2 and ACOX1 and DECR2 and (EHHADH or HSD17B4)) or (ACOX1 and DECR2 and (EHHADH or HSD17B4) and ACAA1) | -
FAOXC163_4Z_7Z_10Zx: Beta oxidation of long chain fatty acid | H2O + coenzyme A(4-) + dioxygen + NADPH(4-) + NAD(1-) + C16:3 fatty acyl-coa, derived from C18:3 → hydrogen peroxide + NADP(3-) + NADH(2-) + acetyl-CoA(4-) + C14:2 fatty acyl-coa, derived from C18:3 | peroxisome | - | (SCP2 and ACOX1 and DECR2 and (EHHADH or HSD17B4)) or (ACOX1 and DECR2 and (EHHADH or HSD17B4) and ACAA1) | -
FAOXC142_5Z_8Zx: Beta oxidation of long chain fatty acid | H2O + coenzyme A(4-) + dioxygen + NAD(1-) + C14:2 fatty acyl-coa, derived from C18:3 → H+ + hydrogen peroxide + NADH(2-) + acetyl-CoA(4-) + C12:2 fatty acyl-coa, derived from C18:3 | peroxisome | - | (SCP2 and ACOX1 and (EHHADH or HSD17B4)) or (ACOX1 and (EHHADH or HSD17B4) and ACAA1) | -
FAOXC122_3Z_6Zx: Beta oxidation of long chain fatty acid | H2O + coenzyme A(4-) + NAD(1-) + C12:2 fatty acyl-coa, derived from C18:3 → H+ + NADH(2-) + acetyl-CoA(4-) + cis-dec-4-enoyl-CoA | peroxisome | - | (SCP2 and (EHHADH or HSD17B4)) or ((EHHADH or HSD17B4) and ACAA1) | -
FAOXC225_4Z_7Z_10Z_13Z_16Zx: Beta oxidation of long chain fatty acid | H2O + coenzyme A(4-) + dioxygen + NADPH(4-) + NAD(1-) + docosa-4,7,10,13,16-pentaenoyl coenzyme A → hydrogen peroxide + NADP(3-) + NADH(2-) + acetyl-CoA(4-) + arachidonoyl-CoA(4-) | peroxisome | - | (SCP2 and ACOX1 and DECR2 and (EHHADH or HSD17B4)) or (ACOX1 and DECR2 and (EHHADH or HSD17B4) and ACAA1) | -
FAOXC204_5Z_8Z_11Z_14Zx: Beta oxidation of long chain fatty acid | H2O + coenzyme A(4-) + dioxygen + NAD(1-) + arachidonoyl-CoA(4-) → H+ + hydrogen peroxide + NADH(2-) + acetyl-CoA(4-) + C18:4 fatty acyl-coa | peroxisome | - | (SCP2 and ACOX1 and (EHHADH or HSD17B4)) or (ACOX1 and (EHHADH or HSD17B4) and ACAA1) | -
FAOXC184_3Z_6Z_9Z_12Zx: Beta oxidation of long chain fatty acid | H2O + coenzyme A(4-) + NAD(1-) + C18:4 fatty acyl-coa → H+ + NADH(2-) + acetyl-CoA(4-) + C16:3 fatty acyl-coa, derived from C18:3 | peroxisome | - | (SCP2 and (EHHADH or HSD17B4)) or ((EHHADH or HSD17B4) and ACAA1) | -
FAOXC120100x: Beta oxidation of long chain fatty acid | H2O + coenzyme A(4-) + dioxygen + NAD(1-) + lauroyl-CoA(4-) → H+ + hydrogen peroxide + NADH(2-) + acetyl-CoA(4-) + decanoyl-CoA(4-) | peroxisome | - | (SCP2 and ACOX1 and (EHHADH or HSD17B4)) or (ACOX1 and (EHHADH or HSD17B4) and ACAA1) | -
FAOXC140120x: Beta oxidation of long chain fatty acid | H2O + coenzyme A(4-) + dioxygen + NAD(1-) + myristoyl-CoA(4-) → H+ + hydrogen peroxide + NADH(2-) + acetyl-CoA(4-) + lauroyl-CoA(4-) | peroxisome | - | (SCP2 and ACOX1 and (EHHADH or HSD17B4)) or (ACOX1 and (EHHADH or HSD17B4) and ACAA1) | -
FAOXC143_5Z_8Z_11Zx: Beta oxidation of fatty acid | H2O + coenzyme A(4-) + dioxygen + NAD(1-) + C14:3 fatty acyl-coa, derived from C18:3 → H+ + hydrogen peroxide + NADH(2-) + acetyl-CoA(4-) + C12:3 fatty acyl-coa, derived from C18:3 | peroxisome | - | (SCP2 and ACOX1 and (EHHADH or HSD17B4)) or (ACOX1 and (EHHADH or HSD17B4) and ACAA1) | -
FAOXC123_3Z_6Z_9Zx: Beta oxidation of fatty acid | H2O + coenzyme A(4-) + NAD(1-) + C12:3 fatty acyl-coa, derived from C18:3 → H+ + NADH(2-) + acetyl-CoA(4-) + C10:2 fatty acyl-coa, derived from C18:3 | peroxisome | - | (SCP2 and (EHHADH or HSD17B4)) or ((EHHADH or HSD17B4) and ACAA1) | -
FAOXC160140x: Beta oxidation of long chain fatty acid | H2O + coenzyme A(4-) + dioxygen + NAD(1-) + palmitoyl-CoA(4-) → H+ + hydrogen peroxide + NADH(2-) + acetyl-CoA(4-) + myristoyl-CoA(4-) | peroxisome | - | (SCP2 and ACOX1 and (EHHADH or HSD17B4)) or (ACOX1 and (EHHADH or HSD17B4) and ACAA1) | -
FAOXC164_4Z_7Z_10Z_13Zx: Beta oxidation of fatty acid | NADPH(4-) [mitochondrion] + H2O [peroxisome] + coenzyme A(4-) [peroxisome] + dioxygen [peroxisome] + NAD(1-) [peroxisome] + C16:4 fatty acyl-coa, derived from C18:4 [peroxisome] → hydrogen peroxide [peroxisome] + NADP(3-) [peroxisome] + NADH(2-) [peroxisome] + acetyl-CoA(4-) [peroxisome] + C14:3 fatty acyl-coa, derived from C18:3 [peroxisome] | several | - | (SCP2 and ACOX1 and DECR2 and (EHHADH or HSD17B4)) or (ACOX1 and DECR2 and (EHHADH or HSD17B4) and ACAA1) | -
FAOXC183_6Z_9Z_12Zx: Beta oxidation of long chain fatty acid | H2O + coenzyme A(4-) + dioxygen + NAD(1-) + gamma-linolenoyl-CoA(4-) → H+ + hydrogen peroxide + NADH(2-) + acetyl-CoA(4-) + C16:3 fatty acyl-coa, derived from C18:3 | peroxisome | - | (SCP2 and ACOX1 and (EHHADH or HSD17B4)) or (ACOX1 and (EHHADH or HSD17B4) and ACAA1) | -
FAOXC184_6Z_9Z_12Z_15Zx: Beta oxidation of fatty acid | H2O + coenzyme A(4-) + dioxygen + NAD(1-) + (6Z,9Z,12Z,15Z)-octadecatetraenoyl-CoA(4-) → H+ + hydrogen peroxide + NADH(2-) + acetyl-CoA(4-) + C16:4 fatty acyl-coa, derived from C18:4 | peroxisome | - | (SCP2 and ACOX1 and (EHHADH or HSD17B4)) or (ACOX1 and (EHHADH or HSD17B4) and ACAA1) | -
FAOXC201181x: Beta oxidation of long chain fatty acid | H2O + coenzyme A(4-) + dioxygen + NAD(1-) + (11Z)-eicosenoyl-CoA(4-) → H+ + hydrogen peroxide + NADH(2-) + acetyl-CoA(4-) + oleoyl-CoA(4-) | peroxisome | - | (SCP2 and ACOX1 and (EHHADH or HSD17B4)) or (ACOX1 and (EHHADH or HSD17B4) and ACAA1) | -
FAOXC205_5Z_8Z_11Z_14Z_17Zx: Beta oxidation of fatty acid | H2O + coenzyme A(4-) + dioxygen + NAD(1-) + (5Z,8Z,11Z,14Z,17Z)-icosapentaenoyl-CoA(4-) → H+ + hydrogen peroxide + NADH(2-) + acetyl-CoA(4-) + C18:5 fatty acyl-coa, derived from C20:5 | peroxisome | - | (SCP2 and ACOX1 and (EHHADH or HSD17B4)) or (ACOX1 and (EHHADH or HSD17B4) and ACAA1) | -
FAOXC185_3Z_6Z_9Z_12Z_15Zx: Beta oxidation of fatty acid | H2O + coenzyme A(4-) + NAD(1-) + C18:5 fatty acyl-coa, derived from C20:5 → H+ + NADH(2-) + acetyl-CoA(4-) + C16:4 fatty acyl-coa, derived from C18:4 | peroxisome | - | (SCP2 and (EHHADH or HSD17B4)) or ((EHHADH or HSD17B4) and ACAA1) | -
FAOXC220200x: Beta oxidation of long chain fatty acid | H2O + coenzyme A(4-) + dioxygen + NAD(1-) + behenoyl-CoA(4-) + 3 H+ → hydrogen peroxide + NADH(2-) + acetyl-CoA(4-) + icosanoyl-CoA + 4 H+ | peroxisome | - | (SCP2 and ACOX1 and (EHHADH or HSD17B4)) or (ACOX1 and (EHHADH or HSD17B4) and ACAA1) | -
FAOXC221201x: Beta oxidation of long chain fatty acid | H2O + coenzyme A(4-) + dioxygen + NAD(1-) + erucoyl-CoA(4-) → H+ + hydrogen peroxide + NADH(2-) + acetyl-CoA(4-) + (11Z)-eicosenoyl-CoA(4-) | peroxisome | - | (SCP2 and ACOX1 and (EHHADH or HSD17B4)) or (ACOX1 and (EHHADH or HSD17B4) and ACAA1) | -
FAOXC241221x: Beta oxidation of long chain fatty acid | H2O + coenzyme A(4-) + dioxygen + NAD(1-) + (15Z)-tetracosenoyl-CoA(4-) → H+ + hydrogen peroxide + NADH(2-) + acetyl-CoA(4-) + erucoyl-CoA(4-) | peroxisome | - | (SCP2 and ACOX1 and (EHHADH or HSD17B4)) or (ACOX1 and (EHHADH or HSD17B4) and ACAA1) | -
FAOXCPRIST1x: Peroxisomal lumped long chain fatty acid oxidation | H2O + coenzyme A(4-) + dioxygen + NAD(1-) + pristanoyl-CoA → H+ + hydrogen peroxide + NADH(2-) + propionyl-CoA(4-) + C13 (trimethyl) fatty acyl-coa | peroxisome | - | (SCP2 and ACOX3 and DECR2 and (EHHADH or HSD17B4)) or (ACOX3 and DECR2 and (EHHADH or HSD17B4) and ACAA1) | -
FAOXCPRIST2x: Peroxisomal lumped long chain fatty acid oxidation | H2O + coenzyme A(4-) + dioxygen + NAD(1-) + C13 (trimethyl) fatty acyl-coa → H+ + hydrogen peroxide + NADH(2-) + acetyl-CoA(4-) + C11 (trimethyl) fatty acyl-coa | peroxisome | - | (SCP2 and ACOX3 and DECR2 and (EHHADH or HSD17B4)) or (ACOX3 and DECR2 and (EHHADH or HSD17B4) and ACAA1) | -
FAOXCPRIST3x: Peroxisomal lumped long chain fatty acid oxidation | H2O + coenzyme A(4-) + dioxygen + NAD(1-) + C11 (trimethyl) fatty acyl-coa → H+ + hydrogen peroxide + NADH(2-) + propionyl-CoA(4-) + 4,8 dimethylnonanoyl-CoA | peroxisome | - | (SCP2 and ACOX3 and DECR2 and (EHHADH or HSD17B4)) or (ACOX3 and DECR2 and (EHHADH or HSD17B4) and ACAA1) | -
FVSCOAhc | ATP(4-) + coenzyme A(4-) + fluvastatin → AMP(2-) + diphosphate(3-) + fluvastatin-CoA form + H+ | cytoplasm | - | - | 25345908
FVSCOAitx | fluvastatin-CoA form [cytoplasm] ⇌ fluvastatin-CoA form [peroxisome] | several | - | - | 25345908
FACOAL100i: fatty-acid--CoA ligase (decanoate, n-C10:0) | ATP(4-) + coenzyme A(4-) + decanoate → AMP(2-) + diphosphate(3-) + decanoyl-CoA(4-) | cytoplasm | - | - | -
FACOAL120i: fatty-acid--CoA ligase (dodecanoate, n-C12:0) | ATP(4-) + coenzyme A(4-) + dodecanoate → AMP(2-) + diphosphate(3-) + lauroyl-CoA(4-) | cytoplasm | - | - | -
FACOAL60i: fatty-acid--CoA ligase (hexanoate, n-C6:0) | ATP(4-) + coenzyme A(4-) + hexanoate → AMP(2-) + diphosphate(3-) + hexanoyl-CoA(4-) | cytoplasm | - | - | -
MERACMPtep: efflux of acetaminophen-mercapturate-conjugate from enterocytes into portal blood | ATP(4-) [cytoplasm] + H2O [cytoplasm] + acetaminophen-mercapturate-conjugate/N-acetyl-cysteine-acetaminophen [cytoplasm] → ADP(3-) [cytoplasm] + H+ [cytoplasm] + acetaminophen-mercapturate-conjugate/N-acetyl-cysteine-acetaminophen [extracellular space] + phosphate [cytoplasm] | several | - | ABCC3 | 25345908
MERACMPthc: uptake of acetaminophen-mercapturate-conjugate by the hepatocytes | ATP(4-) [cytoplasm] + H2O [cytoplasm] + acetaminophen-mercapturate-conjugate/N-acetyl-cysteine-acetaminophen [extracellular space] → ADP(3-) [cytoplasm] + H+ [cytoplasm] + acetaminophen-mercapturate-conjugate/N-acetyl-cysteine-acetaminophen [cytoplasm] + phosphate [cytoplasm] | several | - | ABCC3 | 25345908
BETBGTtc: betaine transport by BGT | sodium(1+) [extracellular space] + chloride [extracellular space] + glycine betaine [extracellular space] ⇌ sodium(1+) [cytoplasm] + chloride [cytoplasm] + glycine betaine [cytoplasm] | several | - | SLC6A12 | 12839828, 1370453, 15321791, 24653705, 8872956
CLCFTRte: chloride transport by CFTR | chloride [cytoplasm] ⇌ chloride [extracellular space] | several | - | CFTR | 16113406, 17021796, 23378596, 24653705
ALAB0AT3tc: alanine transport by B0AT3 | sodium(1+) [extracellular space] + L-alanine [extracellular space] + chloride [extracellular space] → sodium(1+) [cytoplasm] + L-alanine [cytoplasm] + chloride [cytoplasm] | several | - | SLC6A18 and CLTRN | 15804236, 18400692, 19472175, 19478081, 24653705
biomass_protein: protein component of biomass | 0.71619 L-alanine + 0.508867 L-argininium(1+) + 0.395779 L-asparagine + 0.499448 L-aspartate(1-) + 0.0659646 L-cysteine + 0.461756 L-glutamine + 0.546558 L-glutamate(1-) + 0.7633 glycine + 0.179051 L-histidine + 0.405212 L-isoleucine + 0.77272 L-leucine + 0.838683 L-lysinium(1+) + 0.216742 L-methionine + 0.367521 L-phenylalanine + 0.584249 L-proline + 0.555992 L-serine + 0.442904 L-threonine + 0.018847 L-tryptophan + 0.226161 L-tyrosine + 0.499448 L-valine + 29.2504 ATP(4-) + 29.2504 H2O → protein component of biomass + 29.2504 ADP(3-) + 29.2504 phosphate + 29.2504 H+ | cytoplasm | - | - | 23455439
biomass_reaction: Generic human biomass reaction | 0.706 protein component of biomass + 0.014 DNA component of biomass + 0.058 RNA component of biomass + 0.071 carbohydrate component of biomass + 0.097 lipid component of biomass + 0.054 other component of biomass → Biomass: total | cytoplasm | - | - | 23455439
ALAPAT4te: transport of alanine  via PAT4 | L-alanine [extracellular space] ⇌ L-alanine [cytoplasm] | several | - | SLC36A4 | 16415531, 21097500, 21501141, 24653705
GABABGTtc: GABA transport by BGT | sodium(1+) [extracellular space] + chloride [extracellular space] + gamma-aminobutyric acid [extracellular space] ⇌ sodium(1+) [cytoplasm] + chloride [cytoplasm] + gamma-aminobutyric acid [cytoplasm] | several | - | SLC6A12 | 12839828, 1370453, 15321791, 24653705, 8872956
r0465: L-Histidine:4-aminobutanoate ligase (AMP-forming) Urea cycle and metabolism of amino groups EC:6.3.2.11 | ATP(4-) + gamma-aminobutyric acid + L-histidine → H+ + AMP(2-) + diphosphate(3-) + Homocarnosine | cytoplasm | 6.3.2.11 | CARNS1 | 448355, 487087
r0466: alpha-Aminobutyryl histidine hydrolase Urea cycle and metabolism of amino groups EC:3.4.13.3 | H2O + Homocarnosine → gamma-aminobutyric acid + L-histidine | cytoplasm | 3.4.13.3 | - | 2334521, 4026801
LST4EXPthc: uptake of Losartan-E3174 into hepatocytes | chloride [cytoplasm] + Losartan-E3174/ losartan-M6 [extracellular space] ⇌ chloride [extracellular space] + Losartan-E3174/ losartan-M6 [cytoplasm] | several | - | - | 12024214, 25345908
ARGB0AT3tc: arginine transport by B0AT3 | sodium(1+) [extracellular space] + chloride [extracellular space] + L-argininium(1+) [extracellular space] → sodium(1+) [cytoplasm] + chloride [cytoplasm] + L-argininium(1+) [cytoplasm] | several | - | SLC6A18 and CLTRN | 15804236, 18400692, 19472175, 19478081, 24653705
LSTNM7thc: uptake of Losartan-N2-glucuronide / Losartan-M7 into hepatocytes | chloride [cytoplasm] + Losartan-N2-glucuronide / Losartan-M7 [extracellular space] ⇌ chloride [extracellular space] + Losartan-N2-glucuronide / Losartan-M7 [cytoplasm] | several | - | - | 12024214, 25345908
ASNB0AT3tc: asparagine transport by B0AT3 | sodium(1+) [extracellular space] + chloride [extracellular space] + L-asparagine [extracellular space] → sodium(1+) [cytoplasm] + chloride [cytoplasm] + L-asparagine [cytoplasm] | several | - | SLC6A18 and CLTRN | 15804236, 18400692, 19472175, 19478081, 24653705
LSTNRATt: uptake of losartan via antiport into enterocytes | chloride [cytoplasm] + Losartan [extracellular space] ⇌ chloride [extracellular space] + Losartan [cytoplasm] | several | - | - | 12024214, 25345908
CRNATBtc: carnitine transport by ATB0 | 2 sodium(1+) [extracellular space] + chloride [extracellular space] + (R)-carnitine [extracellular space] → 2 sodium(1+) [cytoplasm] + chloride [cytoplasm] + (R)-carnitine [cytoplasm] | several | - | SLC6A14 | 11306651, 22952014, 24653705
TMDM1OATt: efflux of Torasemide-M1 into hepatic vein | chloride [extracellular space] + Torasemide-M1 [cytoplasm] ⇌ chloride [cytoplasm] + Torasemide-M1 [extracellular space] | several | - | - | 16934049, 25345908, 9474471
TMDM3OATt: efflux of Torasemide-M3 into hepatic vein | chloride [extracellular space] + Torasemide-M3 [cytoplasm] ⇌ chloride [cytoplasm] + Torasemide-M3 [extracellular space] | several | - | - | 16934049, 25345908, 9474471
TMDM5OATt: efflux of Torasemide-M5 into hepatic vein | chloride [extracellular space] + Torasemide-M5 [cytoplasm] ⇌ chloride [cytoplasm] + Torasemide-M5 [extracellular space] | several | - | - | 16934049, 25345908, 9474471
TMDOATtev: efflux of Torasemide into hepatic vein | chloride [extracellular space] + Torasemide [cytoplasm] ⇌ chloride [cytoplasm] + Torasemide [extracellular space] | several | - | - | 16934049, 25345908, 9474471
TMDOATPtsc: uptake of torasemide into enterocytes via antiport | hydrogencarbonate [cytoplasm] + Torasemide [extracellular space] ⇌ hydrogencarbonate [extracellular space] + Torasemide [cytoplasm] | several | - | - | 25345908
r1418: Carbonic acid hydro-lyase Nitrogen metabolism EC:4.2.1.1 | H+ + hydrogencarbonate ⇌ H2O + CO2 | extracellular space | 4.2.1.1 | CA1 or CA12 or CA14 or CA2 or CA4 or CA6 or CA7 or CA8 or CA9 or CA13 | 10938543, 11493685, 12713833, 12747791, 14640555, 17259996, 17504134, 17826101, 7011879, 7672338